D-sorbitol biosynthesis I

Source: MetaCyc pathway diagram

Processes:
1. F6P <=> D-glucopyranose 6-phosphate
   catalysed by: FruI; Pgi; PgiA (inhibited by β-D-fructofuranose 1-phosphate, α-D-mannopyranose 6-phosphate, β-D-fructose 1,6-bisphosphate); Pgi (inhibited by D-gluconate 6-phosphate); PHI [amyloplast] (inhibited by D-ribose 5-phosphate [amyloplast], Ni2+ [amyloplast], Hg2+ [amyloplast], D-gluconate 6-phosphate [amyloplast], Cd2+ [amyloplast], Zn2+ [amyloplast], Sr2+ [amyloplast], D-ribulose 5-phosphate [amyloplast]); plastidic phosphoglucose isomerase [plastid]; Pgi (inhibited by D-gluconate 6-phosphate, phosphoenolpyruvate); SA-36; cytosolic glucose-6-phosphate isomerase [cytoplasm]; glucose-6-phosphate isomerase
2. NADPH + H+ + D-glucopyranose 6-phosphate <=> NADP+ + D-sorbitol 6-phosphate
   catalysed by: A6PR (inhibited by ATP, ADP)
3. D-sorbitol 6-phosphate + H2O => D-sorbitol + phosphate
   catalysed by: HxpA; HxpB; SorPP (needs or is activated by Mg2+) (inhibited by vanadate, phosphate, D-sorbitol, fluoride, molybdate)

Identifier: PWY-5054
